Type: chemical
Organism: Homo sapiens

Targets:
1. [this chemical] down-regulates the activity of ATIC by chemical inhibition. PMID 14596699
2. [this chemical] down-regulates the activity of DHFR by chemical inhibition. PMID 14596699
3. [this chemical] down-regulates the activity of GART by chemical inhibition. PMID 14596699
4. [this chemical] down-regulates the activity of TYMS by chemical inhibition. PMID 14596699

Regulator: pemetrexed disodium
Identifier: CHEBI:63722